5alpha-dihydrotestosterone 17-O-(beta-D-glucuronide) (Homo sapiens): relations recorded in Recon X
Pathway Commons derived these pairs by rule from the database's reactions. Any PMIDs belong to those reactions, and may not test the pair.

5alpha-dihydrotestosterone 17-O-(beta-D-glucuronide) is produced from 17beta-hydroxy-5alpha-androstan-3-one [PMID 11300766]; UDP-alpha-D-glucuronate(3-) [PMID 11300766].